An enzyme

## Reaction
* Strict requirement for an Asp residue at position P1 and has a preferred cleavage sequence of Asp-Glu-Val-Asp!

This enzyme is caspase-7.
EC 3.4.22.60
Class: Hydrolases > Acting on peptide bonds (peptidases) > Cysteine endopeptidases
Also called: CASP-7; ICE-like apoptotic protease 3; ICE-LAP3; apoptotic protease Mch-3; Mch3; CMH-1

## Comment
* Caspase-7 is an effector/executioner caspase, as are caspase-3 (EC 3.4.22.56) and caspase-6 (EC 3.4.22.59) [1]. These caspases are responsible for the proteolysis of the majority of cellular polypeptides [e.g. poly(ADP-ribose) polymerase (PARP)], which leads to the apoptotic phenotype [2]. Although a hydrophobic residue at P5 of caspase-2 (EC 3.4.22.55) and caspase-3 leads to more efficient hydrolysis, the amino-acid residue at this location in caspase-7 has no effect [3]. Caspase-7 is activated by the initiator caspases [caspase-8 (EC 3.4.22.61), caspase-9 (EC 3.4.22.62) and caspase-10 (EC 3.4.22.63)]. Removal of the N-terminal prodomain occurs before cleavage in the linker region between the large and small subunits [4]. Belongs in peptidase family C14.

## Orthologs
* caspase 7 (CASP7, K04397): human CASP7

## History
* EC 3.4.22.60 created 2007

## References
* Chang HY and Yang X. Proteases for cell suicide: functions and regulation of caspases. Microbiol Mol Biol Rev 64:821-46 (2000) PMID:11104820
* Nicholson D and Thornberry NA. Caspase-3 and caspase-7. In: Barrett AJ, Rawlings ND, Woessner JF (eds). Handbook of Proteolytic Enzymes. 2nd ed. London: Elsevier; 2004. p. 1298-1302.
* Fang B et al. Structural and kinetic analysis of caspase-3 reveals role for s5 binding site in substrate recognition. J Mol Biol 360:654-66 (2006) PMID:16781734
* Denault JB and Salvesen GS. Human caspase-7 activity and regulation by its N-terminal peptide. J Biol Chem 278:34042-50 (2003) PMID:12824163
